AMP biosynthesis via salvage pathway in Helicobacter pylori (strain P12)

Class: Purine metabolism

Sub-pathway: AMP from adenine
Step 1 of 1: Adenine phosphoribosyltransferase, gene apt (HPP12_0578), UniProt B6JLF4, EC 2.4.2.7
  AMP + diphosphate = 5-phospho-alpha-D-ribose 1-diphosphate + adenine [RHEA:16609]
  Location: Cytoplasm
  Function: Catalyzes a salvage reaction resulting in the formation of AMP, that is energically less costly than de novo synthesis.
  Evidence for the pathway: by sequence model
